MNXR104388: Sialidase, lysosomal

Reaction: N-acetyl-beta-neuraminate + Keratan sulfate II (core 4-linked), degradation product 1 = Keratan sulfate II (core 4-linked) + H2O
Not balanced or not checked.
Compounds:
- N-acetyl-beta-neuraminate (MNXM1106047; chebi:58705), C11H18NO9, charge -1, SMILES CC(=O)N[C@H]1[C@H]([C@H](O)[C@H](O)CO)O[C@](O)(C(=O)[O-])C[C@@H]1O
- Keratan sulfate II (core 4-linked), degradation product 1 (MNXM12004; biggM:ksii_core4_deg1)
- Keratan sulfate II (core 4-linked) (MNXM7464; biggM:ksii_core4)
- H2O (WATER; mnx:WATER), H2O, charge 0, SMILES [H]O[H]

The same reaction in each source database:
- BiGG SIAASE4ly (Sialidase, lysosomal): N-Acetylneuraminate + Keratan sulfate II (core 4-linked), degradation product 1 = H2O H2O + Keratan sulfate II (core 4-linked)
